A human disease entry

Pathogens
  Treponema pallidum subsp. pertenue

Drugs
  Tetracycline hydrochloride
  Doxycycline
  Doxycycline hyclate
  Doxycycline calcium
  Minocycline hydrochloride
  Demeclocycline hydrochloride
  Penicillin G benzathine
  Penicillin G procaine

This disease is Yaws.
KEGG disease H01318
Category: Bacterial infectious disease

Treponemal infections occurring in humans comprise venereal syphilis and the non-venereal endemic treponematoses. The non-venereal endemic treponematoses are yaws, pinta, and endemic syphilis. Yaws is a chronic, relapsing disease predominantly affecting children living in certain tropical regions. Clinical manifestations of yaws are divided into various stages. Early stage skin lesions are infectious and can persist for weeks or months. Involvement of the bones of the upper and lower limbs and the fingers and toes can cause pain and digital swelling. After the early stage lesions subside due to the host immune response, the patient enters a latent stage that can be lifelong.

Classification
  Human diseases in ICD-11 classification > 01 Certain infectious or parasitic diseases > Other bacterial diseases > 1C1D  Yaws
  Genome-based classification of infectious diseases > Bacterial infections > Infections caused by spirochaetes

Comment
  See also H01530 Pinta and H01531 Bejel.

Cross-references
  ICD-11: 1C1D
  MeSH: D015001
  MedlinePlus: 001341

References
  Engelkens HJ et al. Nonvenereal treponematoses in tropical countries. Clin Dermatol 17:143-52; discussion 105-6 (1999) doi:10.1016/S0738-081X(99)00007-3
  Stamm LV. Yaws: 110 years after Castellani's discovery of Treponema pallidum subspecies pertenue. Am J Trop Med Hyg 93:4-6 (2015) doi:10.4269/ajtmh.15-0147
  Antal GM et al. The endemic treponematoses. Microbes Infect 4:83-94 (2002) PMID:11825779 [pathogen]
